Reaction: 1-16:0-2-lysophosphatidylcholine + (7Z,10Z,13Z,16Z,19Z)-docosapentaenoyl-CoA = Phosphatidylcholine(16:0/22:5(7Z,10Z,13Z,16Z,19Z)) + CoA
Not balanced or not checked.
Compounds:
- 1-16:0-2-lysophosphatidylcholine (MNXM1091649; biggM:1agpc160)
- (7Z,10Z,13Z,16Z,19Z)-docosapentaenoyl-CoA (MNXM1092903; biggM:docos710131619coa)
- Phosphatidylcholine(16:0/22:5(7Z,10Z,13Z,16Z,19Z)) (MNXM1093730; biggM:pc160225n3)
- CoA (MNXM727276; chebi:57287), C21H32N7O16P3S, charge -4, SMILES CC(C)(COP(=O)([O-])OP(=O)([O-])OC[C@H]1O[C@@H](N2C=NC3=C2N=CN=C3N)[C@H](O)[C@@H]1OP(=O)([O-])[O-])[C@@H](O)C(=O)NCCC(=O)NCCS

The same reaction in each source database:
- BiGG: Coenzyme A + Phosphatidylcholine(16:0/22:5(7Z,10Z,13Z,16Z,19Z)) = 1-16:0-2-lysophosphatidylcholine + (7Z,10Z,13Z,16Z,19Z)-docosapentaenoyl-CoA

Names: 2-lysophosphatidylcholine O-acyl transferase (16:0/22:5(7Z,10Z,13Z,16Z,19Z))

Source identifiers: BiGG LPCAT_PALM_DPA_sn2_c
MetaNetX MNXR159317
